SBML model, repository sybila/biodivine-boolean-models: Influenza A Virus Replication Cycle (part 1 of 4)

Publication: PMID 23081726

The replication and life cycle of the influenza virus is governed by an intricate network of intracellular regulatory events during infection, including interactions with an even more complex system of biochemical interactions of the host cell. Computational modeling and systems biology have been successfully employed to further the understanding of various biological systems, however, computational studies of the complexity of intracellular interactions during influenza infection is lacking. In this work, we present the first large-scale dynamical model of the infection and replication cycle of influenza, as well as some of its interactions with the host's signaling machinery. Specifically, we focus on and visualize the dynamics of the internalization and endocytosis of the virus, replication and translation of its genomic components, as well as the assembly of progeny virions. Simulations and analyses of the models dynamics qualitatively reproduced numerous biological phenomena discovered in the laboratory. Finally, comparisons of the dynamics of existing and proposed drugs, our results suggest that a drug targeting PB1:PA would be more efficient than existing Amantadin/Rimantaine or Zanamivir/Oseltamivir.

Compartments: extracellular; cytosol

Species
- PB1_Inhibitor: symbol S_9; in extracellular; fixed
- Methyl_Beta_Cyclodextrin: symbol S_18; in extracellular; fixed. Methyl Beta Cyclodextrin (MCD) is a potent lipid microdomain disrupting agent and cholesterol depleting agent [1]. This is an external node and activation must be user specified (ie: amount of MCD added to cells).
- HA_SialicAcid_Affinity: symbol S_23; in extracellular; fixed. This is an external node and must be user specified. 'HA_SialicAcid_Affinity' represents the binding ability of cleaved hemagglutinin to its receptor Sialic Acid.
- Bisindolylmaleimide_I: symbol S_37; in extracellular; fixed. Bisindolylmaleimide I, highly specific PKC inhibitor of all isoforms. Prevented replication when added during infection, not affect after 2 hours. Virus entry into cell, not receptor binding, inhibited.
- PB1_PA_Interface_Inhibitor: symbol S_41; in extracellular; fixed. The PB1:PA binding site can be blocked by using peptides that block the binding interface [1], [2].
- Viral_Dose: symbol S_42; in extracellular; fixed. Viral_Dose represents the amount of intact influenza A virus particles being introduced into a population of epithelial cells.
- Neuraminidase_inhibitor: symbol S_63; in extracellular; fixed. nullnull
- M2_inhibitor: symbol S_95; in extracellular; fixed
- RTK_Inhibitor: symbol S_101; in extracellular; fixed. 'RTK_Inhibitor' is a generic term for the many types of inhibitors of receptor tyrosine kinase signalling. This is an external node and activation must be user specified (ie: amount of inhibitor added to cells).
- Wortmannin: symbol S_116; in extracellular; fixed. Wortmannin (PubChem ID 24278777) is a potent and specific PI3K inhibitor [1]. This is an external node and activation must be user specified (ie: amount of wortmannin added).
- U0126: symbol S_126; in extracellular; fixed
- vRNA_NP_M1: symbol S_1; in cytosol; initial 0; levels 0-1. M1 appears to play a role in the binding of progeny vRNA with NP in the nucleus to form nucleocapsids. Both M1
- pro_vRNP_PA_M1_cyto: symbol S_2; in cytosol; initial 0; levels 0-1. Progeny vRNP are exported into the cytoplasm after being formed in the nucleus [1], [4]. This is mediated by NS2 and an NS2 cellular factor regulated by ERK [2].[3].
- mRNA_PA_cyto: symbol S_3; in cytosol; initial 0; levels 0-1. HA mRNA localized in cytoplasm. Export of viral mRNA is thought to be mediated by hnRNP proteins that function as nuclear export signals NES. hnRNP NESs can be overridden by nuclear retention signals NRSs. Nuclear export of cellular mRNA but not viral mRNA is selectively inhibited thought the NS1 protein; not much is known about the mechanism of nuclear export of viral mRNA and hence not emphasized in the model [1].
- NS2_CellularFactor: symbol S_4; in cytosol; initial 0; levels 0-1. A cellular factor for NS2 (NEP; also known as Nuclear Export Protein) is involved in the nuclear export of vRNPs regulated by ERK [1].
- PB1_PA_cyto: symbol S_5; in cytosol; initial 0; levels 0-1. PB1 and PA form a dimer in the cytoplasm and is imported into the nucleus separately from PB2. Once in the nucleus the PB1/PA dimer associated with PB2 to form the trimeric polymerase
- pro_vRNP_PB1_M1_cyto: symbol S_6; in cytosol; initial 0; levels 0-1. Progeny vRNP are exported into the cytoplasm after being formed in the nucleus [1], [4]. This is mediated by NS2 and an NS2 cellular factor regulated by ERK [2].[3].
- cRNP_PB1: symbol S_7; in cytosol; initial 0; levels 0-1. cRNP is the ribonucleoprotein encapsulating the complementary viral RNA. The ribonucleoprotein consists of the heterotrimeric polymerase subunit consisting of PB1, PB2, and PA. Stabilization of replication is stabilized by an intermediate cRNP [1]. The negative sense vRNA is copied to positive sense c
- pro_vRNP_NA_M1_cyto: symbol S_8; in cytosol; initial 0; levels 0-1. Progeny vRNP are exported into the cytoplasm after being formed in the nucleus [1], [4]. This is mediated by NS2 and an NS2 cellular factor regulated by ERK [2].[3].
- pro_vRNP_PA_M1_nuc: symbol S_10; in cytosol; initial 0; levels 0-1. Progeny vRNP is formed in the nucleus. The progeny vRNP consists of NP, PB1, PB2, PA, and vRNA. The vRNP then leaves the nucleus [1].
- IVA_SialicAcid_CCP: symbol S_11; in cytosol; initial 0; levels 0-1.
- PA_cyto: symbol S_12; in cytosol; initial 0; levels 0-1. mRNA is translated in the cytoplasm by host ribosomes.
- par_vRNP_PB1_cyto: symbol S_13; in cytosol; initial 0; levels 0-1. After endocytosis, viral ribonucleoprotein (vRNP) for each gene segment is released into the cytoplasm [1]. This vRNP is from the parental (incoming) influenza A virus. The influenza A genome consists of eight distinct RNA gene segments [2]. The three largest gene segments code for a heterotrimeric polymerase complex of basic (PB1 and PB2) and acidic (PA) subunits. Fourth, fifth, and sixth gene segments code for HA, NP, and NA, respectively.
- mRNA_M2_cyto: symbol S_14; in cytosol; initial 0; levels 0-1. HA mRNA localized in cytoplasm. Export of viral mRNA is thought to be mediated by hnRNP proteins that function as nuclear export signals NES. hnRNP NESs can be overridden by nuclear retention signals NRSs. Nuclear export of cellular mRNA but not viral mRNA is selectively inhibited thought the NS1 protein; not much is known about the mechanism of nuclear export of viral mRNA and hence not emphasized in the model [1].
- par_vRNP_NA_cyto: symbol S_15; in cytosol; initial 0; levels 0-1. After endocytosis, viral ribonucleoprotein (vRNP) for each gene segment is released into the cytoplasm [1]. This vRNP is from the parental (incoming) influenza A virus. The influenza A genome consists of eight distinct RNA gene segments [2]. The three largest gene segments code for a heterotrimeric polymerase complex of basic (PB1 and PB2) and acidic (PA) subunits. Fourth, fifth, and sixth gene segments code for HA, NP, and NA, respectively. The s
- cRNA_NA: symbol S_16; in cytosol; initial 0; levels 0-1. Once within the nucleus, the RNA dependent polymerase (temp_vRNP) begins both transcription and replication trough mRNA and cRNA formation, respectively. cRNA is quickly degraded by host proteases unless stabilized by the polymerase subunit and NP [1].
- mRNA_M1_nuc: symbol S_17; in cytosol; initial 0; levels 0-1. Once within the nucleus, the RNA dependent polymerase begins both transcription and replication trough mRNA and cRNA formation, respectively. For further information see [1]. Viral mRNA is capped and polyadenylated (contains methylated 5’ guanosine residue and polyadenylic acid at 3’ end, respectively).
- temp_vRNP_PA_nuc: symbol S_19; in cytosol; initial 0; levels 0-1. Template vRNP is responsible for transcription/replication. Incoming (as well as newly synthesized) vRNPs can serve as the template vRNP. Transcription and replication of RNA take place in the nucleus [4] at fixed sites [3]. Both transcription and replication is driven by the heterotrimeric RNA-dependent RNA polymerase complex of proteins PA, PB1, and PB2 [5]. Absence of any subunit were completely negative for mRNA or cRNA accumulation indicating a requirement of all three subunits for
- NA_LipidRafts: symbol S_20; in cytosol; initial 0; levels 0-1. HA associates with lipid rafts in the absence of other viral proteins whereas NA associated within the cluster of HA-Lipid Rafts; M2 does not concentrate within lipid raft domains (Leser & Lamb,
- pro_vRNP_NS_M1_cyto: symbol S_21; in cytosol; initial 0; levels 0-1. Progeny vRNP are exported into the cytoplasm after being formed in the nucleus [1], [4]. This is mediated by NS2 and an NS2 cellular factor regulated by ERK [2].[3].
- mRNA_PB1_cyto: symbol S_22; in cytosol; initial 0; levels 0-1. HA mRNA localized in cytoplasm. Export of viral mRNA is thought to be mediated by hnRNP proteins that function as nuclear export signals NES. hnRNP NESs can be overridden by nuclear retention signals NRSs. Nuclear export of cellular mRNA but not viral mRNA is selectively inhibited thought the NS1 protein; not much is known about the mechanism of nuclear export of viral mRNA and hence not emphasized in the model [1].
- vRNA_HA_M1: symbol S_24; in cytosol; initial 0; levels 0-1. M1 appears to play a role in the binding of progeny vRNA with NP in the nucleus to form nucleocapsids. Both M1 and NP bind to ssRNA (vRNA) but at different stoichiometric values: 1NP:2
- MEK: symbol S_25; in cytosol; initial 0; levels 0-1. mitogen-activated protein kinase kinase 1 MAP2K5: UniProt Accession ID: Q13163 MAP2K6: UniProt Accession ID: P52564 MAP2K3: UniProt Accession ID: P467
- M1_nuc: symbol S_26; in cytosol; initial 0; levels 0-1. M1 from the cytoplasm enter the nucleus. M1 appears to play a role in the binding of progeny vRNA with NP in the nucleus to form nucleocapsids. Both M1 and NP bind to ssRNA (vRNA) but at different stoichiometric values: 1NP:20 nucleotides versus 1M1:200 nucleotides; M1:vRNA complexes are more stable. M1 may serve as a switch mechanism from replication to assembly – at low vRNA concentrations M1:M1 aggregation is favored, at high vRNA concentrat
- Infected: symbol S_27; in cytosol; initial 0; levels 0-1. Node representing late phase of viral life cycle.
- pro_vRNP_PB2_M1_nuc: symbol S_28; in cytosol; initial 0; levels 0-1. Progeny vRNP is formed in the nucleus. The progeny vRNP consists of NP, PB1, PB2, PA, and vRNA. The vRNP then leaves the nucleus [1].
- cRNP_PA: symbol S_29; in cytosol; initial 0; levels 0-1. cRNP is the ribonucleoprotein encapsulating the complementary viral RNA. The ribonucleoprotein consists of the heterotrimeric polymerase subunit consisting of PB1, PB2, and PA. Stabilization of replication is stabilized by an intermediate cRNP [1]. The negative sense vRNA is copied to positive sense c
- NS1_cyto: symbol S_30; in cytosol; initial 0; levels 0-1. Newly synthesized hemagglutinin in the cellular cytoplasm.
- mRNA_PB2_cyto: symbol S_31; in cytosol; initial 0; levels 0-1. HA mRNA localized in cytoplasm. Export of viral mRNA is thought to be mediated by hnRNP proteins that function as nuclear export signals NES. hnRNP NESs can be overridden by nuclear retention signals NRSs. Nuclear export of cellular mRNA but not viral mRNA is selectively inhibited thought the NS1 protein; not much is known about the mechanism of nuclear export of viral mRNA and hence not emphasized in the model [1].
- Raf: symbol S_32; in cytosol; initial 0; levels 0-1. Zinc fingers and homeoboxes 2 [Homosapiens (human)] Uniprot ID: P04049
- pro_vRNP_HA_M1_cyto: symbol S_33; in cytosol; initial 0; levels 0-1. Progeny vRNP are exported into the cytoplasm after being formed in the nucleus [1], [4]. This is mediated by NS2 and an NS2 cellular factor regulated by ERK [2].[3].
- M1_cyto: symbol S_34; in cytosol; initial 0; levels 0-1. Newly synthesized matrix protein 1 in the cellular cytoplasm.
- mRNA_NA_cyto: symbol S_35; in cytosol; initial 0; levels 0-1. HA mRNA localized in cytoplasm. Export of viral mRNA is thought to be mediated by hnRNP proteins that function as nuclear export signals NES. hnRNP NESs can be overridden by nuclear retention signals NRSs. Nuclear export of cellular mRNA but not viral mRNA is selectively inhibited thought the NS1 protein; not much is known about the mechanism of nuclear export of viral mRNA and hence not emphasized in the model [1].
- vRNA_HA: symbol S_36; in cytosol; initial 0; levels 0-1. Influenza is a negative sense RNA virus and thus requires an intermediate positive sense complementary RNA strand (cRNA) before replicating its genome [1],
- cRNP_HA: symbol S_38; in cytosol; initial 0; levels 0-1. cRNP is the ribonucleoprotein encapsulating the complementary viral RNA. The ribonucleoprotein consists of the heterotrimeric polymerase subunit consisting of PB1, PB2, and PA. Stabilization of replication is stabilized by an intermediate cRNP [1]. The negative sense vRNA is copied to positive sense cRNA that serves as a template for progeny vRNA. Unbound NP are required during cRN
- cRNA_PA: symbol S_39; in cytosol; initial 0; levels 0-1. Once within the nucleus, the RNA dependent polymerase (temp_vRNP) begins both transcription and replication trough mRNA and cRNA formation, respectively. cRNA is quickly degraded by host proteases unless stabilized by the polymerase subunit and NP [1].
- par_vRNP_PA_cyto: symbol S_40; in cytosol; initial 0; levels 0-1. After endocytosis, viral ribonucleoprotein (vRNP) for each gene segment is released into the cytoplasm [1]. This vRNP is from the parental (incoming) influenza A virus. The influenza A genome consists of eight distinct RNA gene segments [2]. The three largest gene segments code for a heterotrimeric polymerase complex of basic (PB1 and PB2) and acidic (PA) subunits. Fourth, fifth, and sixth gene segments code for HA, NP, and NA, respectively.
- HA_cyto: symbol S_43; in cytosol; initial 0; levels 0-1. Newly synthesized hemagglutinin in the cellular cytoplasm.
- temp_vRNP_PB1_nuc: symbol S_44; in cytosol; initial 0; levels 0-1. Template vRNP is responsible for transcription/replication. Incoming (as well as newly synthesized) vRNPs can serve as the template vRNP. Transcription and replication of RNA take place in the nucleus [4] at fixed sites [3]. Both transcription and replication is driven by the heterotrimeric RNA-dependent RNA polymerase complex of proteins PA, PB1, and PB2 [5]. Absence of any subunit were completely negative for mRNA or cRNA accumulation indicating a requirement of all three subunits for
- mRNA_PB2_nuc: symbol S_45; in cytosol; initial 0; levels 0-1. Once within the nucleus, the RNA dependent polymerase begins both transcription and replication trough mRNA and cRNA formation, respectively. For further information see [1]. Viral mRNA is capped and polyadenylated (contains methylated 5’ guanosine residue and polyadenylic acid at 3’ end, respectively).
- vRNA_NS: symbol S_46; in cytosol; initial 0; levels 0-1. Influenza is a negative sense RNA virus and thus requires an intermediate positive sense complementary RNA strand (cRNA) before replicating its genome [1],
- cRNA_PB2: symbol S_47; in cytosol; initial 0; levels 0-1. Once within the nucleus, the RNA dependent polymerase (temp_vRNP) begins both transcription and replication trough mRNA and cRNA formation, respectively. cRNA is quickly degraded by host proteases unless stabilized by the polymerase subunit and NP [1].
- PIP3: symbol S_48; in cytosol; initial 0; levels 0-1
- vRNA_PB1: symbol S_49; in cytosol; initial 0; levels 0-1. Influenza is a negative sense RNA virus and thus requires an intermediate positive sense complementary RNA strand (cRNA) before replicating its genome [1],
- cRNP_PB2: symbol S_50; in cytosol; initial 0; levels 0-1. cRNP is the ribonucleoprotein encapsulating the complementary viral RNA. The ribonucleoprotein consists of the heterotrimeric polymerase subunit consisting of PB1, PB2, and PA. Stabilization of replication is stabilized by an intermediate cRNP [1]. The negative sense vRNA is copied to positive sense cRNA that serves as a tem
- vRNA_PA_M1: symbol S_51; in cytosol; initial 0; levels 0-1. M1 appears to play a role in the binding of progeny vRNA with NP in the nucleus to form nucleocapsids. Both M1
- pro_vRNP_NP_M1_nuc: symbol S_52; in cytosol; initial 0; levels 0-1. Progeny vRNP is formed in the nucleus. The progeny vRNP consists of NP, PB1, PB2, PA, and vRNA. The vRNP then leaves the nucleus [1].
- cRNP_NA: symbol S_53; in cytosol; initial 0; levels 0-1. cRNP is the ribonucleoprotein encapsulating the complementary viral RNA. The ribonucleoprotein consists of the heterotrimeric polymerase subunit consisting of PB1, PB2, and PA. Stabilization of replication is stabilized by an intermediate cRNP [1]. The negative sense vRNA is copied to positive sense c
- vRNA_NA: symbol S_54; in cytosol; initial 0; levels 0-1. Influenza is a negative sense RNA virus and thus requires an intermediate positive sense complementary RNA strand (cRNA) before replicating its genome [1],
- mRNA_NP_cyto: symbol S_55; in cytosol; initial 0; levels 0-1. HA mRNA localized in cytoplasm. Export of viral mRNA is thought to be mediated by hnRNP proteins that function as nuclear export signals NES. hnRNP NESs can be overridden by nuclear retention signals NRSs. Nuclear export of cellular mRNA but not viral mRNA is selectively inhibited thought the NS1 protein; not much is known about the mechanism of nuclear export of viral mRNA and hence not emphasized in the model [1].